# glutathione S-transferase kappa 1
KEGG ortholog K13299
Symbol: GSTK1
EC: 2.5.1.18

Reactions catalysed:
RX + Glutathione <=> Halide + R-S-Glutathione (R03522)
(1R,2S)-Naphthalene 1,2-oxide + Glutathione <=> (1R)-Hydroxy-(2R)-glutathionyl-1,2-dihydronaphthalene (R07002)
(1S,2R)-Naphthalene 1,2-oxide + Glutathione <=> (1R)-Glutathionyl-(2R)-hydroxy-1,2-dihydronaphthalene (R07003)
(1S,2R)-Naphthalene 1,2-oxide + Glutathione <=> (1S)-Hydroxy-(2S)-glutathionyl-1,2-dihydronaphthalene (R07004)
1-Nitronaphthalene-7,8-oxide + Glutathione <=> 1-Nitro-7-hydroxy-8-glutathionyl-7,8-dihydronaphthalene (R07023)
1-Nitronaphthalene-7,8-oxide + Glutathione <=> 1-Nitro-7-glutathionyl-8-hydroxy-7,8-dihydronaphthalene (R07024)
1-Nitronaphthalene-5,6-oxide + Glutathione <=> 1-Nitro-5-hydroxy-6-glutathionyl-5,6-dihydronaphthalene (R07025)
1-Nitronaphthalene-5,6-oxide + Glutathione <=> 1-Nitro-5-glutathionyl-6-hydroxy-5,6-dihydronaphthalene (R07026)
Bromobenzene-3,4-oxide + Glutathione <=> 3,4-Dihydro-3-hydroxy-4-S-glutathionyl bromobenzene (R07069)
Bromobenzene-2,3-oxide + Glutathione <=> 2,3-Dihydro-2-S-glutathionyl-3-hydroxy bromobenzene (R07070)
Benzo[a]pyrene-4,5-oxide + Glutathione <=> 4,5-Dihydro-4-hydroxy-5-S-glutathionyl-benzo[a]pyrene (R07083)
Benzo[a]pyrene-7,8-dihydrodiol + Glutathione <=> 7,8-Dihydro-7-hydroxy-8-S-glutathionyl-benzo[a]pyrene + H2O (R07084)
2,2-Dichloroacetaldehyde + Glutathione <=> S-(2,2-Dichloro-1-hydroxy)ethyl glutathione (R07091)
1,1-Dichloroethylene epoxide + Glutathione <=> 2-(S-Glutathionyl)acetyl chloride + Hydrochloric acid (R07092)
Chloroacetyl chloride + Glutathione <=> S-(2-Chloroacetyl)glutathione + Hydrochloric acid (R07093)
2-(S-Glutathionyl)acetyl chloride + Glutathione <=> 2-(S-Glutathionyl)acetyl glutathione + Hydrochloric acid (R07094)
Trichloroethene + Glutathione <=> S-(1,2-Dichlorovinyl)glutathione + Hydrochloric acid (R07100)
1,2-Dibromoethane + Glutathione + H+ <=> Glutathione episulfonium ion + 2 Hydrobromic acid (R07113)
2-Bromoacetaldehyde + Glutathione <=> S-(Formylmethyl)glutathione + Hydrobromic acid (R07116)
Aldophosphamide + Glutathione <=> 4-Glutathionyl cyclophosphamide + H2O (R08280)
Aflatoxin B1-exo-8,9-epoxide + Glutathione <=> Aflatoxin B1exo-8,9-epoxide-GSH (R09409)

Pathways:
Glutathione metabolism (map00480)
Metabolism of xenobiotics by cytochrome P450 (map00980)
Drug metabolism - cytochrome P450 (map00982)
Metabolic pathways (map01100)
Peroxisome (map04146)
Chemical carcinogenesis - DNA adducts (map05204)

Functional classification:
Enzymes > 2. Transferases > 2.5  Transferring alkyl or aryl groups, other than methyl groups > 2.5.1  Transferring alkyl or aryl groups, other than methyl groups (only sub-subclass identified to date) > 2.5.1.18  glutathione transferase

Genes in model organisms:
Homo sapiens (human): GSTK1
Mus musculus (house mouse): Gstk1
Caenorhabditis elegans (nematode): gstk-2, gstk-1
Rattus norvegicus (rat): Gstk1
Danio rerio (zebrafish): gstk1, gstk4

Cross-references:
GO: 0004364

References:
Morel F and Aninat C. The glutathione transferase kappa family. Drug Metab Rev 43:281-91 (2011) doi:10.3109/03602532.2011.556122
Petit E et al. Glutathione transferases kappa 1 and kappa 2 localize in peroxisomes and mitochondria, respectively, and are involved in lipid metabolism and respiration  in Caenorhabditis elegans. FEBS J 276:5030-40 (2009) doi:10.1111/j.1742-4658.2009.07200.x
